endo-1,4-beta-xylanase (glycosyl hydrolase 10) (EC 3.2.1.8): catalytic mechanism

The Glycosyl hydrolases form a ubiquitous group of enzymes involved in carbohydrate metabolism. This enzyme, from Cellulomonas fimi, belongs to the glucoside hydrolases family (cellulase F) 10. The class can be sub divided according to the stereoselective reaction outcomes, with hydrolysis occurring with net retention or inversion of the anomeric configuration. This enzyme hydrolyses the beta-glycosidic bond with retention of the anomeric configuration, i.e. it is a retaining glycosidase. The enzyme has been reported to preferentially cleave a cellobiose unit rather than glucose from the non-reducing end of cellulose, and has been identified as biotechnologically important because of its reaction specificity between xylan and cellulose. It also hydrolyses xylan and, to a lesser extent, carboxymethylcellulose and also a range of soluble aryl xylosides, xylobiosides, glucosides and cellobiosides.
Reference protein: Exoglucanase/xylanase, cex (P07986) of Cellulomonas fimi
Reaction: water (CHEBI:15377) + xylobiose (CHEBI:28309) => beta-D-xylose (CHEBI:28161) + beta-D-xylose (CHEBI:28161)

Catalytic residues:
- Asn210 (Asn169 in PDB 1exp chain A, CATH 3.20.20.80): electrostatic stabiliser
- Glu274 (Glu233 in PDB 1exp chain A, CATH 3.20.20.80): electrostatic stabiliser, nucleofuge, nucleophile
- Asp276 (Asp235 in PDB 1exp chain A, CATH 3.20.20.80): electrostatic stabiliser
- Glu168 (Glu127 in PDB 1exp chain A, CATH 3.20.20.80): proton acceptor, proton donor
- His246 (His205 in PDB 1exp chain A, CATH 3.20.20.80): electrostatic stabiliser

Mechanism proposal 1 (rating 3 of 3): Retaining glycosidases uses a double-displacement mechanism in which a covalent glycosyl-enzyme intermediate is formed and hydrolysed in a general acid/base catalysed process through oxocarbenium ion-like transition states, or possibly through oxocarbenium ion intermediates. Cex uses Glu233 as a nucleophile to attack the anomeric carbon in forming the covalent enzyme-substrate intermediate whilst Glu127 acts as the general acid/base to protonate the glycosidic oxygen and activate a water molecule to hydrolyse the enzyme-substrate complex. Transition state stabilisation is achieved by a low barrier hydrogen bond between the sugar C2 hydroxyl group and the carbonyl carbon of the Glu233 carboxylate group.
Step 1. Glu233 initiates a nucleophilic attack on the substrate, forming a enzyme-substrate covalent adduct and one of the sugar products.
Step 2. Glu127 abstracts a proton from a water molecule, which attacks the intermediate, eliminating Glu233 and forming the final product.
Chemical components: enzyme-substrate complex formation, overall product formed, bimolecular nucleophilic substitution, native state of enzyme regenerated, enzyme-substrate complex cleavage, overall reactant used, proton transfer
References: Crystallographic Snapshots of an Entire Reaction Cycle for a Retaining Xylanase from Streptomyces olivaceoviridis E-86 (PMID:19279191); Crystallographic observation of a covalent catalytic intermediate in a β-glycosidase (PMID:8564541); Glutamic acid 274 is the nucleophile in the active site of a "retaining" exoglucanase from Cellulomonas fimi. (PMID:1678739); Insights into transition state stabilization of the β-1,4-glycosidase Cex by covalent intermediate accumulation in active site mutants (PMID:9731776); The Acid/Base Catalyst in the Exoglucanase/Xylanase from Cellulomonas fimi Is Glutamic Acid 127: Evidence from Detailed Kinetic Studies of Mutants (PMID:7910761); Reversal of reserpine-induced catalepsy by selective D1 and D2 dopamine agonists (PMID:7901761); A common protein fold and similar active site in two distinct families of β-glycanases (PMID:7664125)
